Kinetic measurements of one enzymatic reaction (part 2 of 4)
Escherichia coli: ornithine carbamoyltransferase (EC 2.1.3.3), argI (P04391). Source: Chemical rescue by guanidine derivatives of an arginine-substituted site-directed mutant of Escherichia coli ornithine transcarbamylase (PMID 8973189).
  - L-Ornithine + Carbamoyl phosphate => Phosphate + L-Citrulline; activated by Guanidium chloride; concentration(L-Ornithine) 0.004 M, concentration(Guanidine hydrochloride) 0.04 to 1.8 M, concentration(Carbamoyl phosphate) 0.02 M, Km(Guanidine hydrochloride) 0.022 ± 0.003 M
  - Carbamoyl phosphate + L-Ornithine => L-Citrulline + Phosphate; activated by Ethylguanidine; concentration(Ethylguanidine) 0.04 to 1.8 M, concentration(L-Ornithine) 0.004 M, Km(Ethylguanidine) 0.1 ± 0.03 M, concentration(Carbamoyl phosphate) 0.02 M
  - Carbamoyl phosphate + L-Ornithine => L-Citrulline + Phosphate; activated by Propylguanidine; concentration(L-Ornithine) 0.004 M, concentration(Carbamoyl phosphate) 0.02 M, Km(Propylguanidine) 0.025 ± 0.004 M, concentration(Propylguanidine) 0.04 to 1.8 M
  - Carbamoyl phosphate + L-Ornithine => Phosphate + L-Citrulline; activated by Nitroguanidine; concentration(Carbamoyl phosphate) 0.02 M, Km(Nitroguanidine) 0.0031 ± 0.0011 M, concentration(Nitroguanidine) 0.04 to 1.8 M, concentration(L-Ornithine) 0.004 M
  - L-Ornithine + Carbamoyl phosphate => Phosphate + L-Citrulline; activated by 1,3-Diaminoguanidine; concentration(1,3-Diaminoguanidine) 0.04 to 1.8 M, concentration(L-Ornithine) 0.004 M, concentration(Carbamoyl phosphate) 0.02 M, Km(1,3-Diaminoguanidine) 0.14 ± 0.07 M
  - L-Ornithine + Carbamoyl phosphate => L-Citrulline + Phosphate; concentration(L-Ornithine) 0.004 M, kcat 0.095 ± 0.003333 s^-1, Km(Carbamoyl phosphate) 0.00022 ± 1e-05 M
  - Carbamoyl phosphate + L-Ornithine => L-Citrulline + Phosphate; activated by Guanidium chloride; kcat 200 ± 33.33 s^-1, concentration(L-Ornithine) 0.004 M, Km(Carbamoyl phosphate) 0.0006 ± 0.0001 M
  - L-Ornithine + Carbamoyl phosphate => Phosphate + L-Citrulline; activated by Ethylguanidine; kcat 11.33 ± 2.5 s^-1, concentration(L-Ornithine) 0.004 M, Km(Carbamoyl phosphate) 0.012 ± 0.003 M
  - L-Ornithine + Carbamoyl phosphate => Phosphate + L-Citrulline; activated by Guanidinoethanol; kcat 4.333 ± 0.6667 s^-1, concentration(L-Ornithine) 0.004 M, Km(Carbamoyl phosphate) 0.0048 ± 0.0008 M
  - Carbamoyl phosphate + L-Ornithine => Phosphate + L-Citrulline; activated by Nitroguanidine; Km(Carbamoyl phosphate) 0.0016 ± 0.0007 M, kcat 0.1333 ± 0.03333 s^-1, concentration(L-Ornithine) 0.004 M
  - L-Ornithine + Carbamoyl phosphate => Phosphate + L-Citrulline; activated by Aminoguanidine; concentration(L-Ornithine) 0.004 M, Km(Carbamoyl phosphate) 0.00035 ± 2e-05 M, kcat 43.33 ± 1.667 s^-1
  - Carbamoyl phosphate + L-Ornithine => Phosphate + L-Citrulline; activated by Guanylurea; Km(Carbamoyl phosphate) 0.002 ± 0.0004 M, concentration(L-Ornithine) 0.004 M, kcat 3.333 ± 0.5 s^-1
  - L-Ornithine + Carbamoyl phosphate => L-Citrulline + Phosphate; activated by Urea; kcat 0.8833 ± 0.03333 s^-1, Km(Carbamoyl phosphate) 0.00024 ± 4e-05 M, concentration(L-Ornithine) 0.004 M
  - Carbamoyl phosphate + L-Ornithine => L-Citrulline + Phosphate; activated by 1,3-Diaminoguanidine; concentration(L-Ornithine) 0.004 M, Km(Carbamoyl phosphate) 0.00068 ± 4e-05 M, kcat 0.6 ± 0.03333 s^-1
Escherichia coli: ornithine carbamoyltransferase (EC 2.1.3.3), argI (P04391), argF (P06960). Source: Anabolic ornithine carbamoyltransferase of Escherichia coli and catabolic ornithine carbamoyltransferase of Pseudomonas putida (PMID 359326).
  - L-Ornithine + Carbamoyl phosphate => Phosphate + L-Citrulline; rate law Competitive product inhibition; pH 6.8, 37 °C; concentration(Phosphate) 0.025 to 0.1 M, concentration(L-Ornithine) 0.005 M, concentration(Carbamoyl phosphate) 0.0005 to 0.005 M, Ki(Phosphate) 0.002 ± 0.0005 M
  - L-Ornithine + Carbamoyl phosphate => L-Citrulline + Phosphate; rate law Noncompetitive product inhibition; pH 6.8, 37 °C; Ki(Phosphate) 0.006 ± 0.003 M, Ki(Phosphate) 0.06 ± 0.01 M, concentration(L-Ornithine) 0.1 M
  - Carbamoyl phosphate + L-Ornithine => L-Citrulline + Phosphate; rate law Noncompetitive product inhibition; pH 6.8, 37 °C; Ki(Phosphate) 0.025 ± 0.005 M, Ki(Phosphate) 0.025 ± 0.005 M, concentration(Carbamoyl phosphate) 2.8e-05 M
  - Carbamoyl phosphate + L-Ornithine => L-Citrulline + Phosphate; pH 6.8, 37 °C; concentration(Phosphate) 0.1 M, concentration(Carbamoyl phosphate) 5e-05 to 0.004 M, Ki(Carbamoyl phosphate) 8e-05 ± 2e-05 M, concentration(L-Ornithine) 0.01 to 0.1 M, Ki(Carbamoyl phosphate) 8e-05 ± 2e-05 M
  - L-Ornithine + Carbamoyl phosphate => L-Citrulline + Phosphate; rate law Competitive product inhibition; pH 6.8, 37 °C; concentration(L-Ornithine) 0.002 M, Ki(L-Citrulline) 0.2 ± 0.04 M, concentration(Phosphate) 0.1 M
  - L-Ornithine + Carbamoyl phosphate => Phosphate + L-Citrulline; inhibited by Norvaline; rate law Noncompetitive inhibition; pH 6.8, 37 °C; concentration(Carbamoyl phosphate) 1e-05 to 0.0001 M, Ki(Norvaline) 0.0035 ± 0.0005 M, Ki(Norvaline) 0.00035 ± 5e-05 M, concentration(Phosphate) 0.1 M, concentration(Norvaline) 0 to 0.001 M, concentration(L-Ornithine) 0.0002 M
  - L-Ornithine + Carbamoyl phosphate => Phosphate + L-Citrulline; inhibited by Norvaline; rate law Competitive inhibition; pH 6.8, 37 °C; concentration(Phosphate) 0.1 M, concentration(Carbamoyl phosphate) 2.8e-05 M, Ki(Norvaline) 0.0002 ± 0.0005 M
  - Carbamoyl phosphate + L-Ornithine => Phosphate + L-Citrulline; inhibited by Norvaline; rate law Competitive inhibition; pH 6.8, 37 °C; Ki(Norvaline) 0.0002 ± 0.0005 M, concentration(Phosphate) 0.1 M, concentration(Carbamoyl phosphate) 0.005 M
  - Carbamoyl phosphate + L-Ornithine => L-Citrulline + Phosphate; rate law Random Bi Bi; pH 6.8, 37 °C; Ki(Phosphate) 0.0019 ± 0.0006 M, Km(L-Citrulline) 0.04 ± 0.008 M, Ki(Carbamoyl phosphate) 1.8e-06 ± 8e-07 M, Km(Carbamoyl phosphate) 1.6e-06 ± 8e-07 M, Km(L-Ornithine) 0.0005 ± 0.0002 M
Escherichia coli: ornithine carbamoyltransferase (EC 2.1.3.3), argF (P06960). Source: Escherichia coli ornithine carbamolytransferase isoenzymes: evolutionary significance and the isolation of lambdaargF and lambdaargI transducing bacteriophages (PMID 789338).
  - Carbamoyl phosphate + L-Ornithine => L-Citrulline + Phosphate; pH 6.8, 37 °C; Km(L-Ornithine) 0.005 M, Km(Carbamoyl phosphate) 1e-05 M, kcat 0.03889 mol s^-1 g^-1
Escherichia coli: ornithine carbamoyltransferase (EC 2.1.3.3), argF (P06960), argI (P04391). Source: Anabolic ornithine carbamoyltransferase of Escherichia coli and catabolic ornithine carbamoyltransferase of Pseudomonas putida (PMID 359326).
  - L-Ornithine + Carbamoyl phosphate => Phosphate + L-Citrulline; rate law Noncompetitive product inhibition; pH 6.8, 37 °C; Ki(Phosphate) 0.0065 ± 0.003 M, concentration(L-Ornithine) 0.0002 M, concentration(Phosphate) 0.01 to 0.05 M, concentration(Carbamoyl phosphate) 1e-05 to 0.0005 M
  - Carbamoyl phosphate + L-Ornithine => Phosphate + L-Citrulline; inhibited by Arsenate; rate law Competitive inhibition; pH 6.8, 37 °C; Ki(Arsenate) 0.005 ± 0.0006 M, concentration(L-Ornithine) 0.005 M
  - Carbamoyl phosphate + L-Ornithine => Phosphate + L-Citrulline; pH 6.8, 37 °C; Ki(L-Ornithine) 0.0005 ± 0.0002 M, concentration(L-Ornithine) 0.01 to 0.1 M, Ki(L-Ornithine) 0.0005 ± 0.0002 M, concentration(Phosphate) 0.1 M, concentration(Carbamoyl phosphate) 5e-05 to 0.004 M
  - Carbamoyl phosphate + L-Ornithine => L-Citrulline + Phosphate; rate law Competitive product inhibition; pH 6.8, 37 °C; Ki(L-Citrulline) 0.14 ± 0.025 M, concentration(Phosphate) 0.1 M, concentration(Carbamoyl phosphate) 0.00025 M
  - L-Ornithine + Carbamoyl phosphate => Phosphate + L-Citrulline; inhibited by L-2,4-Diaminobutanoate; rate law Noncompetitive inhibition; pH 6.8, 37 °C; concentration(L-Ornithine) 0.0002 M, Ki(L-2,4-Diaminobutanoate) 0.007 ± 0.001 M, concentration(Phosphate) 0.1 M, Ki(L-2,4-Diaminobutanoate) 0.007 ± 0.001 M
  - Carbamoyl phosphate + L-Ornithine => Phosphate + L-Citrulline; inhibited by Norvaline; rate law Uncompetitive inhibition; pH 6.8, 37 °C; concentration(L-Ornithine) 0.005 M, concentration(Phosphate) 0.1 M, Ki(Norvaline) 0.0005 ± 0.0001 M, concentration(Carbamoyl phosphate) 0.0004 to 0.004 M, concentration(Norvaline) 0 to 0.004 M
Gallus gallus: ornithine carbamoyltransferase (EC 2.1.3.3).
  - L-Ornithine + Carbamoyl phosphate => Phosphate + L-Citrulline; recombinant; pH 8, 37 °C; Km(L-Ornithine) 0.00042 M, concentration(Carbamoyl phosphate) 0.005 M
  - L-Ornithine + Carbamoyl phosphate => L-Citrulline + Phosphate; recombinant; pH 8.5, 37 °C; concentration(L-Ornithine) 0.005 M, Km(Carbamoyl phosphate) 4e-05 M
  - Carbamoyl phosphate + L-Ornithine => L-Citrulline + Phosphate; recombinant; pH 8, 37 °C; concentration(L-Ornithine) 0.005 M, Km(Carbamoyl phosphate) 3.4e-05 M
  - L-Ornithine + Carbamoyl phosphate => L-Citrulline + Phosphate; recombinant; pH 7.5, 37 °C; concentration(L-Ornithine) 0.005 M, Km(Carbamoyl phosphate) 0.00011 M
Gallus gallus: ornithine carbamoyltransferase (EC 2.1.3.3), OTC (Q9YHY9). Source: Chicken ornithine transcarbamylase: purification and some properties (PMID 6418730).
  - Carbamoyl phosphate + L-Ornithine => L-Citrulline + Phosphate; tissue kidney; recombinant; pH 7.5, 37 °C; Km(L-Ornithine) 0.00121 M, concentration(Carbamoyl phosphate) 0.005 M
  - L-Ornithine + Carbamoyl phosphate => Phosphate + L-Citrulline; tissue kidney; recombinant; pH 8.5, 37 °C; concentration(Carbamoyl phosphate) 0.005 M, Km(L-Ornithine) 0.00019 M
Homo sapiens: ornithine carbamoyltransferase (EC 2.1.3.3).
  - Carbamoyl phosphate + L-Ornithine => Phosphate + L-Citrulline; pH 7.7, 37 °C; Km(L-Ornithine) 0.001029 M, concentration(L-Ornithine) 0 to 0.001 M
  - Carbamoyl phosphate + L-Ornithine => Phosphate + L-Citrulline; pH 7.7, 37 °C; concentration(Carbamoyl phosphate) 0 to 0.001 M, Km(Carbamoyl phosphate) 0.001017 M
  - Carbamoyl phosphate + L-Ornithine => Phosphate + L-Citrulline; rate law Michaelis-Menten; pH 8, 37 °C; Km(L-Ornithine) 0.0002 M, concentration(L-Ornithine) 5e-05 to 0.0025 M, Vmax 0.001442 katal g^-1, concentration(unknown compound) 6.3e-05 mg/ml, concentration(Carbamoyl phosphate) 0.0025 M
  - Carbamoyl phosphate + L-Ornithine => Phosphate + L-Citrulline; Km(Carbamoyl phosphate) 0.0002 M, Km(L-Ornithine) 0.0035 M
  - Carbamoyl phosphate + L-Ornithine => L-Citrulline + Phosphate; Km(L-Ornithine) 0.00042 M, Km(Carbamoyl phosphate) 0.00021 M
Homo sapiens: ornithine carbamoyltransferase (EC 2.1.3.3), OTC (P00480). Source: Transiently reduced activity of carbamyl phosphate synthetase and ornithine transcarbamylase in liver of children with Reye's syndrome (PMID 175276).
  - L-Ornithine + Carbamoyl phosphate => Phosphate + L-Citrulline; tissue liver; rate law Michaelis-Menten; Km(L-Ornithine) 0.00023 ± 0.000114 M, Vmax 1.172e-05 ± 1.85e-06 mol s^-1 g^-1, concentration(L-Ornithine) 2.5e-05 to 0.002 M
  - Carbamoyl phosphate + L-Ornithine => Phosphate + L-Citrulline; tissue liver; rate law Michaelis-Menten; Km(L-Ornithine) 0.00024 ± 0.000115 M, concentration(L-Ornithine) 2.5e-05 to 0.002 M, Vmax 4.167e-06 ± 1e-06 mol s^-1 g^-1
  - L-Ornithine + Carbamoyl phosphate => L-Citrulline + Phosphate; tissue liver; rate law Michaelis-Menten; Vmax 7.083e-06 mol s^-1 g^-1, Km(L-Ornithine) 0.00013 M, concentration(L-Ornithine) 2.5e-05 to 0.002 M
Homo sapiens: ornithine carbamoyltransferase (EC 2.1.3.3), OTC (P00480). Source: Isolation and characterization of ornithine transcarbamylase from normal human liver (PMID 25896).
  - L-Ornithine + Carbamoyl phosphate => Phosphate + L-Citrulline; tissue liver; rate law Michaelis-Menten; pH 7.7, 37 °C; concentration(Carbamoyl phosphate) 0.01 M, Km(L-Ornithine) 0.0004 M, concentration(L-Ornithine) 0.0002 to 0.002 M
  - Carbamoyl phosphate + L-Ornithine => L-Citrulline + Phosphate; tissue liver; rate law Michaelis-Menten; pH 7.7, 37 °C; Km(Carbamoyl phosphate) 0.00016 M, concentration(Carbamoyl phosphate) 0.0001 to 0.001 M, concentration(L-Ornithine) 0.01 M
Homo sapiens: ornithine carbamoyltransferase (EC 2.1.3.3), OTC (P00480). Source: Ornithine carbamoyltransferase deficiency (PMID 2612006).
  - Carbamoyl phosphate + L-Ornithine => Phosphate + L-Citrulline; tissue liver; pH 8; concentration(Carbamoyl phosphate) 0.005 M, concentration(L-Ornithine) 0.00025 to 0.02 M, Km(L-Ornithine) 0.00033 ± 1e-05 M
  - L-Ornithine + Carbamoyl phosphate => Phosphate + L-Citrulline; tissue liver; concentration(L-Ornithine) 0.00025 to 0.02 M, Km(L-Ornithine) 0.00375 ± 0.0005 M, concentration(Carbamoyl phosphate) 0.005 M
  - L-Ornithine + Carbamoyl phosphate => Phosphate + L-Citrulline; tissue liver; pH 8; concentration(L-Ornithine) 0.005 M, Km(Carbamoyl phosphate) 0.00029 ± 1e-05 M, concentration(Carbamoyl phosphate) 0.00025 to 0.02 M
  - Carbamoyl phosphate + L-Ornithine => L-Citrulline + Phosphate; tissue liver; concentration(L-Ornithine) 0.005 M, concentration(Carbamoyl phosphate) 0.00025 to 0.02 M, Km(Carbamoyl phosphate) 0.00042 ± 3e-05 M
Homo sapiens: ornithine carbamoyltransferase (EC 2.1.3.3), OTC (P00480). Source: Biochemical analysis of decreased ornithine transport activity in the liver mitochondria from patients with hyperornithinemia, hyperammonemia and homocitrullinuria (PMID 3334877).
  - Carbamoyl phosphate + L-Ornithine => Phosphate + L-Citrulline; tissue liver; rate law Michaelis-Menten; pH 8, 37 °C; Km(L-Ornithine) 0.00024 M, concentration(L-Ornithine) 0 to 0.005 M, concentration(Carbamoyl phosphate) 0.0025 M, Vmax 1.233e-05 katal g^-1
  - Carbamoyl phosphate + L-Ornithine => L-Citrulline + Phosphate; tissue liver; rate law Michaelis-Menten; pH 8, 37 °C; concentration(Carbamoyl phosphate) 0.0025 M, concentration(L-Ornithine) 0 to 0.005 M, Vmax 1.35e-05 katal g^-1, Km(L-Ornithine) 0.00027 M
  - Carbamoyl phosphate + L-Ornithine => Phosphate + L-Citrulline; tissue liver; rate law Michaelis-Menten; pH 8, 37 °C; concentration(Carbamoyl phosphate) 0.0025 M, concentration(L-Ornithine) 0 to 0.005 M, Km(L-Ornithine) 0.00029 M, Vmax 1.567e-05 katal g^-1
  - Carbamoyl phosphate + L-Ornithine => L-Citrulline + Phosphate; tissue liver; rate law Michaelis-Menten; pH 8, 37 °C; Km(L-Ornithine) 0.00035 ± 0.00015 M, concentration(L-Ornithine) 0 to 0.005 M, Vmax 1.1e-05 ± 4e-06 katal g^-1, concentration(Carbamoyl phosphate) 0.0025 M
Homo sapiens: ornithine carbamoyltransferase (EC 2.1.3.3), OTC (P00480). Source: Ornithine carbamoyltransferase deficiency: coexistence of active and inactive forms of enzyme (PMID 7389139).
  - L-Ornithine + Carbamoyl phosphate => L-Citrulline + Phosphate; tissue liver; pH 7.2, 37 °C; Km(Carbamoyl phosphate) 7.9e-06 M, concentration(Carbamoyl phosphate) 0.002 to 0.064 M, concentration(L-Ornithine) 0.00025 to 0.01 M, Km(L-Ornithine) 0.0013 M
  - L-Ornithine + Carbamoyl phosphate => Phosphate + L-Citrulline; tissue liver; pH 7.2, 37 °C; concentration(L-Ornithine) 0.00025 to 0.01 M, Km(Carbamoyl phosphate) 7.2e-06 M, concentration(Carbamoyl phosphate) 0.002 to 0.064 M, Km(L-Ornithine) 0.0015 to 0.0017 M
Homo sapiens: ornithine carbamoyltransferase (EC 2.1.3.3), OTC (P00480). Source: Kinetic analysis of a new human ornithine carbamoyltransferase variant (PMID 7397202).
  - Carbamoyl phosphate + L-Ornithine => Phosphate + L-Citrulline; tissue liver; pH 6.2, 37 °C; Km(L-Ornithine) 0.0068 M, concentration(Carbamoyl phosphate) 0.005 M, Vmax 4.444e-06 mol s^-1 g^-1, concentration(L-Ornithine) 4e-05 to 0.005 M
  - Carbamoyl phosphate + L-Ornithine => Phosphate + L-Citrulline; tissue liver; pH 6.2, 37 °C; Vmax 4.444e-06 mol s^-1 g^-1, concentration(L-Ornithine) 4e-05 to 0.005 M, concentration(Carbamoyl phosphate) 0.005 M, Km(L-Ornithine) 2.2e-05 M
  - Carbamoyl phosphate + L-Ornithine => L-Citrulline + Phosphate; tissue liver; pH 6.5, 37 °C; Km(L-Ornithine) 2.6e-05 M, concentration(L-Ornithine) 4e-05 to 0.005 M, concentration(Carbamoyl phosphate) 0.005 M, Vmax 6.667e-06 mol s^-1 g^-1
  - Carbamoyl phosphate + L-Ornithine => L-Citrulline + Phosphate; tissue liver; pH 6.5, 37 °C; Km(L-Ornithine) 0.0042 M, concentration(L-Ornithine) 4e-05 to 0.005 M, Vmax 6.667e-06 mol s^-1 g^-1, concentration(Carbamoyl phosphate) 0.005 M
  - L-Ornithine + Carbamoyl phosphate => L-Citrulline + Phosphate; tissue liver; pH 6.75, 37 °C; concentration(L-Ornithine) 4e-05 to 0.005 M, Km(L-Ornithine) 0.0022 M, Vmax 9.167e-06 mol s^-1 g^-1, concentration(Carbamoyl phosphate) 0.005 M
  - L-Ornithine + Carbamoyl phosphate => Phosphate + L-Citrulline; tissue liver; Vmax 8.333e-07 mol s^-1 g^-1, concentration(L-Ornithine) 4e-05 to 0.005 M, concentration(Carbamoyl phosphate) 0.005 M, Km(L-Ornithine) 0.0068 M
  - L-Ornithine + Carbamoyl phosphate => L-Citrulline + Phosphate; tissue liver; Km(L-Ornithine) 6.6e-05 M, concentration(L-Ornithine) 4e-05 to 0.005 M, Vmax 8.333e-07 mol s^-1 g^-1, concentration(Carbamoyl phosphate) 0.005 M
  - L-Ornithine + Carbamoyl phosphate => Phosphate + L-Citrulline; tissue liver; pH 6.75, 37 °C; concentration(Carbamoyl phosphate) 0.005 M, Km(L-Ornithine) 2.5e-05 M, Vmax 9.167e-06 mol s^-1 g^-1, concentration(L-Ornithine) 4e-05 to 0.005 M
  - Carbamoyl phosphate + L-Ornithine => L-Citrulline + Phosphate; tissue liver; pH 7.2, 37 °C; concentration(L-Ornithine) 4e-05 to 0.005 M, Km(L-Ornithine) 3.7e-05 M, Vmax 1e-05 mol s^-1 g^-1, concentration(Carbamoyl phosphate) 0.005 M
  - Carbamoyl phosphate + L-Ornithine => L-Citrulline + Phosphate; tissue liver; concentration(L-Ornithine) 4e-05 to 0.005 M, Vmax 1.111e-06 mol s^-1 g^-1, concentration(Carbamoyl phosphate) 0.005 M, Km(L-Ornithine) 7.7e-05 M
  - Carbamoyl phosphate + L-Ornithine => L-Citrulline + Phosphate; tissue liver; concentration(L-Ornithine) 4e-05 to 0.005 M, Km(L-Ornithine) 0.0025 M, concentration(Carbamoyl phosphate) 0.005 M, Vmax 1.111e-06 mol s^-1 g^-1
  - Carbamoyl phosphate + L-Ornithine => L-Citrulline + Phosphate; tissue liver; pH 7.2, 37 °C; Km(L-Ornithine) 0.0012 M, concentration(L-Ornithine) 4e-05 to 0.005 M, Vmax 1e-05 mol s^-1 g^-1, concentration(Carbamoyl phosphate) 0.005 M
  - Carbamoyl phosphate + L-Ornithine => L-Citrulline + Phosphate; tissue liver; pH 7.5, 37 °C; concentration(L-Ornithine) 4e-05 to 0.005 M, concentration(Carbamoyl phosphate) 0.005 M, Vmax 1.083e-05 mol s^-1 g^-1, Km(L-Ornithine) 0.0007 M
  - L-Ornithine + Carbamoyl phosphate => Phosphate + L-Citrulline; tissue liver; Km(L-Ornithine) 0.0014 M, concentration(L-Ornithine) 4e-05 to 0.005 M, Vmax 1.944e-06 mol s^-1 g^-1, concentration(Carbamoyl phosphate) 0.005 M
  - L-Ornithine + Carbamoyl phosphate => Phosphate + L-Citrulline; tissue liver; Km(L-Ornithine) 6.6e-05 M, concentration(L-Ornithine) 4e-05 to 0.005 M, Vmax 1.944e-06 mol s^-1 g^-1, concentration(Carbamoyl phosphate) 0.005 M
  - L-Ornithine + Carbamoyl phosphate => Phosphate + L-Citrulline; tissue liver; pH 7.5, 37 °C; concentration(Carbamoyl phosphate) 0.005 M, concentration(L-Ornithine) 4e-05 to 0.005 M, Km(L-Ornithine) 4.3e-05 M, Vmax 1.083e-05 mol s^-1 g^-1
  - Carbamoyl phosphate + L-Ornithine => Phosphate + L-Citrulline; tissue liver; pH 7.75, 37 °C; Km(L-Ornithine) 3.7e-05 M, Vmax 1.139e-05 mol s^-1 g^-1, concentration(Carbamoyl phosphate) 0.005 M, concentration(L-Ornithine) 4e-05 to 0.005 M
  - Carbamoyl phosphate + L-Ornithine => L-Citrulline + Phosphate; tissue liver; pH 7.75, 37 °C; concentration(L-Ornithine) 4e-05 to 0.005 M, concentration(Carbamoyl phosphate) 0.005 M, Vmax 1.139e-05 mol s^-1 g^-1, Km(L-Ornithine) 0.00035 M
  - Carbamoyl phosphate + L-Ornithine => Phosphate + L-Citrulline; tissue liver; pH 8, 37 °C; concentration(L-Ornithine) 4e-05 to 0.005 M, Vmax 1.111e-05 mol s^-1 g^-1, concentration(Carbamoyl phosphate) 0.005 M, Km(L-Ornithine) 0.00022 M
  - L-Ornithine + Carbamoyl phosphate => Phosphate + L-Citrulline; tissue liver; concentration(L-Ornithine) 4e-05 to 0.005 M, Vmax 4.444e-06 mol s^-1 g^-1, Km(L-Ornithine) 0.001 M, concentration(Carbamoyl phosphate) 0.005 M
  - Carbamoyl phosphate + L-Ornithine => Phosphate + L-Citrulline; tissue liver; concentration(L-Ornithine) 4e-05 to 0.005 M, Km(L-Ornithine) 0.00019 M, Vmax 4.444e-06 mol s^-1 g^-1, concentration(Carbamoyl phosphate) 0.005 M
  - Carbamoyl phosphate + L-Ornithine => L-Citrulline + Phosphate; tissue liver; pH 8, 37 °C; Vmax 1.111e-05 mol s^-1 g^-1, concentration(L-Ornithine) 4e-05 to 0.005 M, Km(L-Ornithine) 3.8e-05 M, concentration(Carbamoyl phosphate) 0.005 M
  - L-Ornithine + Carbamoyl phosphate => L-Citrulline + Phosphate; tissue liver; pH 8.5, 37 °C; Km(L-Ornithine) 4.3e-05 M, concentration(Carbamoyl phosphate) 0.005 M, Vmax 1.056e-05 mol s^-1 g^-1, concentration(L-Ornithine) 4e-05 to 0.005 M
  - Carbamoyl phosphate + L-Ornithine => Phosphate + L-Citrulline; tissue liver; Km(L-Ornithine) 0.00039 M, concentration(Carbamoyl phosphate) 0.005 M, concentration(L-Ornithine) 4e-05 to 0.005 M, Vmax 1.306e-05 mol s^-1 g^-1
  - Carbamoyl phosphate + L-Ornithine => Phosphate + L-Citrulline; tissue liver; Km(L-Ornithine) 0.00095 M, Vmax 1.306e-05 mol s^-1 g^-1, concentration(L-Ornithine) 4e-05 to 0.005 M, concentration(Carbamoyl phosphate) 0.005 M
  - Carbamoyl phosphate + L-Ornithine => Phosphate + L-Citrulline; tissue liver; pH 8.5, 37 °C; concentration(L-Ornithine) 4e-05 to 0.005 M, Km(L-Ornithine) 0.00014 M, Vmax 1.056e-05 mol s^-1 g^-1, concentration(Carbamoyl phosphate) 0.005 M
  - Carbamoyl phosphate + L-Ornithine => L-Citrulline + Phosphate; tissue liver; Vmax 1.667e-05 mol s^-1 g^-1, concentration(L-Ornithine) 4e-05 to 0.005 M, concentration(Carbamoyl phosphate) 0.005 M, Km(L-Ornithine) 0.0007 M
  - L-Ornithine + Carbamoyl phosphate => L-Citrulline + Phosphate; tissue liver; Vmax 1.667e-05 mol s^-1 g^-1, Km(L-Ornithine) 0.00047 M, concentration(Carbamoyl phosphate) 0.005 M, concentration(L-Ornithine) 4e-05 to 0.005 M
Homo sapiens: ornithine carbamoyltransferase (EC 2.1.3.3), OTC (P00480). Source: Human ornithine transcarbamylase. Purification and characterization of the enzyme from normal liver and the liver of a Reye's syndrome patient (PMID 893420).
  - L-Ornithine + Carbamoyl phosphate => L-Citrulline + Phosphate; tissue liver; rate law Michaelis-Menten; pH 8, 37 °C; Km(L-Ornithine) 0.0002 M, concentration(L-Ornithine) 5e-05 to 0.0025 M, Vmax 0.001388 katal g^-1, concentration(Carbamoyl phosphate) 0.0025 M, concentration(unknown compound) 6.3e-05 mg/ml
  - L-Ornithine + Carbamoyl phosphate => L-Citrulline + Phosphate; tissue liver; rate law Michaelis-Menten; pH 8, 37 °C; concentration(L-Ornithine) 0.0025 M, concentration(unknown compound) 0.000107 mg/ml, Km(Carbamoyl phosphate) 9e-05 M, concentration(Carbamoyl phosphate) 2e-05 to 0.0025 M, Vmax 0.001388 katal g^-1
  - L-Ornithine + Carbamoyl phosphate => Phosphate + L-Citrulline; tissue liver; rate law Michaelis-Menten; pH 8, 37 °C; Vmax 0.001442 katal g^-1, Km(Carbamoyl phosphate) 9e-05 M, concentration(unknown compound) 6.3e-05 mg/ml, concentration(L-Ornithine) 0.0025 M, concentration(Carbamoyl phosphate) 2e-05 to 0.0025 M
  - Carbamoyl phosphate + L-Ornithine => L-Citrulline + Phosphate; tissue liver; inhibited by L-Norvaline; concentration(Carbamoyl phosphate) 0.0025 M, concentration(L-Ornithine) 0.0025 M, IC50(L-Norvaline) 0.00024 M
  - L-Ornithine + Carbamoyl phosphate => Phosphate + L-Citrulline; tissue liver; inhibited by L-Norvaline; concentration(Carbamoyl phosphate) 0.0025 M, concentration(L-Ornithine) 0.0025 M, IC50(L-Norvaline) 0.00024 M
  - L-Ornithine + Carbamoyl phosphate => L-Citrulline + Phosphate; tissue liver; inhibited by L-Allylglycine; concentration(L-Ornithine) 0.0025 M, IC50(L-2-Amino-4-pentenoic acid) 0.00049 M, concentration(Carbamoyl phosphate) 0.0025 M
  - L-Ornithine + Carbamoyl phosphate => Phosphate + L-Citrulline; tissue liver; inhibited by L-Allylglycine; concentration(L-Ornithine) 0.0025 M, concentration(Carbamoyl phosphate) 0.0025 M, IC50(L-2-Amino-4-pentenoic acid) 0.00047 M
  - Carbamoyl phosphate + L-Ornithine => Phosphate + L-Citrulline; tissue liver; inhibited by L-alpha-Aminobutyrate; concentration(Carbamoyl phosphate) 0.0025 M, IC50(L-alpha-Aminobutyrate) 0.0015 M, concentration(L-Ornithine) 0.0025 M
  - Carbamoyl phosphate + L-Ornithine => L-Citrulline + Phosphate; tissue liver; inhibited by L-alpha-Aminobutyrate; concentration(Carbamoyl phosphate) 0.0025 M, concentration(L-Ornithine) 0.0025 M, IC50(L-alpha-Aminobutyrate) 0.0014 M
  - L-Ornithine + Carbamoyl phosphate => Phosphate + L-Citrulline; tissue liver; inhibited by L-Leucine; concentration(L-Ornithine) 0.0025 M, IC50(L-Leucine) 0.0046 M, concentration(Carbamoyl phosphate) 0.0025 M
  - L-Ornithine + Carbamoyl phosphate => L-Citrulline + Phosphate; tissue liver; inhibited by L-Leucine; concentration(L-Ornithine) 0.0025 M, concentration(Carbamoyl phosphate) 0.0025 M, IC50(L-Leucine) 0.0038 M
  - Carbamoyl phosphate + L-Ornithine => L-Citrulline + Phosphate; tissue liver; inhibited by L-Isoleucine; IC50(L-Isoleucine) 0.004 M, concentration(Carbamoyl phosphate) 0.0025 M, concentration(L-Ornithine) 0.0025 M
Moritella abyssi: ornithine carbamoyltransferase (EC 2.1.3.3), argF (Q9K4Y9). Source: Metabolic enzymes from psychrophilic bacteria: challenge of adaptation to low temperatures in ornithine carbamoyltransferase from Moritella abyssi (PMID 12644485).
  - Carbamoyl phosphate + L-Ornithine => Phosphate + L-Citrulline; recombinant; pH 9, 30 °C; concentration(Carbamoyl phosphate) 0.02 M, kcat/Km(L-Ornithine) 1.5e+04 M^-1 s^-1, kcat 690 s^-1, Km(L-Ornithine) 0.045 M, concentration(L-Ornithine) 0 to 0.4 M
  - Carbamoyl phosphate + L-Ornithine => L-Citrulline + Phosphate; recombinant; pH 9, 25 °C; kcat/Km(L-Ornithine) 3.3e+04 M^-1 s^-1, Km(L-Ornithine) 0.02249 M, kcat 750 s^-1, concentration(L-Ornithine) 0 to 0.4 M, concentration(Carbamoyl phosphate) 0.02 M
  - Carbamoyl phosphate + L-Ornithine => Phosphate + L-Citrulline; recombinant; pH 9, 20 °C; kcat 694 s^-1, kcat/Km(L-Ornithine) 8.7e+04 M^-1 s^-1, concentration(Carbamoyl phosphate) 0.02 M, concentration(L-Ornithine) 0 to 0.4 M, Km(L-Ornithine) 0.008 M
  - Carbamoyl phosphate + L-Ornithine => L-Citrulline + Phosphate; recombinant; pH 9, 15 °C; concentration(L-Ornithine) 0 to 0.4 M, concentration(Carbamoyl phosphate) 0.02 M, kcat/Km(L-Ornithine) 9.7e+04 M^-1 s^-1, kcat 546 s^-1, Km(L-Ornithine) 0.00567 M
  - Carbamoyl phosphate + L-Ornithine => Phosphate + L-Citrulline; recombinant; pH 9, 10 °C; concentration(L-Ornithine) 0 to 0.4 M, Km(L-Ornithine) 0.00334 M, concentration(Carbamoyl phosphate) 0.02 M, kcat 382 s^-1, kcat/Km(L-Ornithine) 1.14e+05 M^-1 s^-1
  - L-Ornithine + Carbamoyl phosphate => Phosphate + L-Citrulline; recombinant; pH 9, 5 °C; kcat 235 s^-1, concentration(L-Ornithine) 0 to 0.4 M, Km(L-Ornithine) 0.00178 M, concentration(Carbamoyl phosphate) 0.02 M, kcat/Km(L-Ornithine) 1.32e+05 M^-1 s^-1
  - L-Ornithine + Carbamoyl phosphate => L-Citrulline + Phosphate; recombinant; pH 9, 30 °C; concentration(L-Ornithine) 0.1 M, Km(Carbamoyl phosphate) 0.0009 M, kcat/Km(Carbamoyl phosphate) 7.66e+05 M^-1 s^-1, concentration(Carbamoyl phosphate) 0 to 0.01 M, kcat 690 s^-1
  - Carbamoyl phosphate + L-Ornithine => L-Citrulline + Phosphate; recombinant; pH 9, 20 °C; concentration(L-Ornithine) 0.1 M, Km(Carbamoyl phosphate) 0.001 M, kcat/Km(Carbamoyl phosphate) 6.94e+05 M^-1 s^-1, kcat 694 s^-1, concentration(Carbamoyl phosphate) 0 to 0.01 M
  - Carbamoyl phosphate + L-Ornithine => Phosphate + L-Citrulline; recombinant; pH 9, 5 °C; Km(Carbamoyl phosphate) 0.0011 M, concentration(Carbamoyl phosphate) 0 to 0.01 M, kcat/Km(Carbamoyl phosphate) 2.14e+05 M^-1 s^-1, kcat 235 s^-1, concentration(L-Ornithine) 0.1 M
  - Carbamoyl phosphate + L-Ornithine => L-Citrulline + Phosphate; inhibited by N(delta)-(Phosphonoacetyl)-L-ornithine; rate law Competitive inhibition; recombinant; pH 9, 20 °C; concentration(Carbamoyl phosphate) 0.02 M, Ki(N(delta)-(Phosphonoacetyl)-L-ornithine) 1.15e-05 ± 4e-07 M, concentration(L-Ornithine) 0.1 M
Mycobacterium smegmatis: ornithine carbamoyltransferase (EC 2.1.3.3). Source: Ornithine transcarbamylase from Mycobacterium smegmatis ATCC 14468: purification, properties, and reaction mechanism (PMID 3566963).
  - L-Ornithine + Carbamoyl phosphate => L-Citrulline + Phosphate; rate law Sequential ordered Bi Bi; pH 8.5, 37 °C; concentration(L-Ornithine) 2e-05 to 0.001 M, Km(Carbamoyl phosphate) 0.0002 M, Kd(Carbamoyl phosphate) 7e-05 M, concentration(Carbamoyl phosphate) 0.0001 to 0.0005 M
  - L-Ornithine + Carbamoyl phosphate => Phosphate + L-Citrulline; rate law Sequential ordered Bi Bi; pH 8.5, 37 °C; concentration(Carbamoyl phosphate) 2e-05 to 0.001 M, concentration(L-Ornithine) 0.0001 to 0.0005 M, Km(L-Ornithine) 0.00025 M
  - Carbamoyl phosphate + L-Ornithine => L-Citrulline + Phosphate; rate law Competitive product inhibition; pH 8.5, 37 °C; concentration(Phosphate) 0 to 0.005 M, concentration(L-Ornithine) 0.001 M, Ki(Phosphate) 0.00082 M, concentration(Carbamoyl phosphate) 5e-05 to 0.001 M
  - Carbamoyl phosphate + L-Ornithine => Phosphate + L-Citrulline; inhibited by Norvaline; rate law Competitive inhibition; pH 8.5, 37 °C; concentration(Norvaline) 0 to 0.002 M, concentration(L-Ornithine) 0.0001 to 0.002 M, concentration(Carbamoyl phosphate) 0.002 M, Ki(Norvaline) 0.00092 M
  - L-Ornithine + Carbamoyl phosphate => Phosphate + L-Citrulline; inhibited by Leucine; rate law Competitive inhibition; pH 8.5, 37 °C; Ki(Leucine) 0.0056 M
  - L-Ornithine + Carbamoyl phosphate => L-Citrulline + Phosphate; inhibited by alpha-Aminobutyrate; rate law Competitive inhibition; pH 8.5, 37 °C; Ki(alpha-Aminobutyrate) 0.009 M
  - Carbamoyl phosphate + L-Ornithine => Phosphate + L-Citrulline; inhibited by L-2,4-Diaminobutanoate; rate law Competitive inhibition; pH 8.5, 37 °C; Ki(L-2,4-Diaminobutanoate) 0.0488 M
Mycoplasma arthritidis: ornithine carbamoyltransferase (EC 2.1.3.3). Source: The generation of energy by the arginine dihydrolase pathway in Mycoplasma hominis 07 (PMID 5911610).
  - L-Citrulline + Phosphate => Carbamoyl phosphate + L-Ornithine; pH 7.3, 37 °C; Km(L-Citrulline) 0.0004 to 0.0007 M
  - L-Ornithine + Carbamoyl phosphate => Phosphate + L-Citrulline; pH 8.4, 37 °C; Km(Carbamoyl phosphate) 0.0023 M, Km(L-Ornithine) 0.0036 M
Nocardia lactamdurans: ornithine carbamoyltransferase (EC 2.1.3.3).
  - L-Ornithine + Carbamoyl phosphate => Phosphate + L-Citrulline; rate law Michaelis-Menten; pH 8, 30 °C; Km(Carbamoyl phosphate) 0.0035 M, concentration(unknown compound) 0.0025 to 5 mg/ml, concentration(Carbamoyl phosphate) 0.0018 to 0.005 M, concentration(L-Ornithine) 0.025 M
Nocardia lactamdurans: ornithine carbamoyltransferase (EC 2.1.3.3). Source: New type of hexameric ornithine carbamoyltransferase with arginase activity in the cephamycin producers streptomyces clavuligerus and nocardia lactamdurans (PMID 8947483).
  - L-Ornithine + Carbamoyl phosphate => L-Citrulline + Phosphate; rate law Michaelis-Menten; pH 8, 30 °C; concentration(unknown compound) 0.0025 to 5 mg/ml, concentration(L-Ornithine) 0.001 to 0.005 M, concentration(Carbamoyl phosphate) 0.05 M, Km(L-Ornithine) 0.00014 M
Pseudomonas aeruginosa: ornithine carbamoyltransferase (EC 2.1.3.3).
  - L-Ornithine + Carbamoyl phosphate => Phosphate + L-Citrulline; rate law Hill Cooperativity; recombinant; pH 6.7, 37 °C; S_half(Carbamoyl phosphate) 0.0003 ± 3e-05 M, Vmax 0.003333 ± 0.0002778 mol s^-1 g^-1, concentration(AMP) 0.01 M, concentration(L-Ornithine) 0.01 M, EC50(AMP) 0.0015 ± 0.0001 M, Hill coefficient(Carbamoyl phosphate) 1.1 ± 0.05, concentration(Carbamoyl phosphate) 0 to 0.005 M
  - L-Ornithine + Carbamoyl phosphate => Phosphate + L-Citrulline; rate law Hill Cooperativity; recombinant; pH 6.7, 37 °C; Vmax 0.003639 ± 0.0001389 mol s^-1 g^-1, S_half(Carbamoyl phosphate) 0.0026 ± 0.0002 M, concentration(L-Ornithine) 0.01 M, concentration(Carbamoyl phosphate) 0 to 0.01 M, Hill coefficient(Carbamoyl phosphate) 5.5 ± 0.4

Reaction: L-Ornithine + Carbamoyl phosphate <-> Phosphate + L-Citrulline (SABIO-RK)